Organism: Homo sapiens

Regulation collected from pathway and interaction resources:
1. BMP2 (Bone morphogenetic protein 2) activates [this gene product] [BioGRID, CellCall, CellTalkDB, Cui2007, DIP, DLRP, EMBRACE, Fantom5, Guide2Pharma, HINT, HPMR, HPRD, InnateDB, IntAct, KEGG, Lit-BM-17, Ramilowski2015, SIGNOR, SPIKE, UniProt, Wang, connectomeDB2020, iTALK; PMID 10692589, 10881198, 11263668, 12700180, 15064755, 15621726, 10880444, 16672363, 25938661, 10712517, 17295905, 17483092, 18070108, 18160401, 18937504, 19804412, 20860622, 21054789, 26330344, 17145710]
2. BMP4 (Bone morphogenetic protein 4) activates [this gene product] [CellCall, CellTalkDB, Cui2007, DLRP, EMBRACE, Fantom5, Guide2Pharma, HINT, HPMR, HPRD, IntAct, KEGG, Lit-BM-17, Ramilowski2015, SIGNOR, SPIKE, UniProt, Wang, connectomeDB2020, iTALK; PMID 11241215, 7644468, 8006002, 8702914, 20860622, 21054789, 28126904, 26330344, 16189514]
3. GDF5 (Growth/differentiation factor 5) activates [this gene product] [CellCall, CellTalkDB, EMBRACE, Fantom5, HINT, HPRD, IntAct, Lit-BM-17, Ramilowski2015, UniProt, Wang, connectomeDB2020, iTALK; PMID 11282024, 9525338, 16127465, 19229295, 21543859, 26385096, 95]
4. BMP7 (Bone morphogenetic protein 7) activates [this gene product] [CellCall, CellTalkDB, Cui2007, DLRP, EMBRACE, Fantom5, Guide2Pharma, HINT, HPMR, HPRD, Ramilowski2015, SPIKE, UniProt, Wang, connectomeDB2020, iTALK; PMID 12297674, 7791754, 8605097, 18070108, 8006002, 16189514]
5. BMP6 (Bone morphogenetic protein 6) activates [this gene product] [CellCall, CellTalkDB, DLRP, EMBRACE, Fantom5, Guide2Pharma, HINT, HPMR, HPRD, Ramilowski2015, UniProt, Wang, connectomeDB2020, iTALK; PMID 10504300, 11401330, 12297674, 18070108]
6. GDF6 (Growth/differentiation factor 6) activates [this gene product] [CellCall, CellTalkDB, EMBRACE, Fantom5, HPMR, HPRD, Ramilowski2015, SIGNOR, UniProt, Wang, connectomeDB2020, iTALK; PMID 160490149525338, 16049014, 9525338, 95]
7. ACVR2B (Activin receptor type-2B) activates [this gene product] [InnateDB, SignaLink3; PMID 17295905, 16446785, 23331499]
8. BMPR2 (Bone morphogenetic protein receptor type-2) activates [this gene product] [Cui2007, DIP, HPRD, KEGG, MPPI, SIGNOR, Wang; PMID 10712517, 18756288, 7791754]
9. GDF9 (Growth/differentiation factor 9) activates [this gene product] [CellTalkDB, Cellinker, EMBRACE, Fantom5, Guide2Pharma, HINT, HPRD, Ramilowski2015, connectomeDB2020, iTALK; PMID 10712517, 12135884, 11]
10. BAMBI (BMP and activin membrane-bound inhibitor homolog) activates (majority of sources) or inhibits [this gene product] [KEGG, SignaLink3; PMID 10519551, 23331499]
11. BMP5 (Bone morphogenetic protein 5) activates [this gene product] [CellCall, CellTalkDB, Cui2007, DLRP, EMBRACE, Fantom5, Guide2Pharma, HPRD, Ramilowski2015, SPIKE, UniProt, Wang, iTALK; PMID 11580864, 16189514]
12. BMP8B (Bone morphogenetic protein 8B) activates [this gene product] [CellCall, CellTalkDB, DLRP, Guide2Pharma, SignaLink3, UniProt, iTALK; PMID 10504300, 23331499]
13. CTDNEP1 (CTD nuclear envelope phosphatase 1) activates [this gene product] [DEPOD, SIGNOR, SignaLink3; PMID 17141153, 23331499]
14. NOG (Noggin) inhibits [this gene product] [SIGNOR; PMID 12478285, 22298955]
15. SMAD6 (SMAD family member 6) activates [this gene product] [SignaLink3; PMID 10564272, 23331499]
16. SMAD7 (SMAD family member 7) activates [this gene product] [SignaLink3; PMID 10564272, 23331499]
17. SMURF1 (E3 ubiquitin-protein ligase SMURF1) inhibits [this gene product] [SIGNOR; PMID 17317136, 22298955]
18. AXIN1 (Axin-1) inhibits [this gene product] [SIGNOR; PMID 22298955]
19. BMP1 (Bone morphogenetic protein 1) acts on [this gene product] [CellTalkDB; PMID 15621726]
20. BMP10 (Bone morphogenetic protein 10) activates [this gene product] [CellTalkDB, Cui2007, DLRP, EMBRACE, Fantom5, Guide2Pharma, HPMR, Ramilowski2015, SIGNOR, UniProt, Wang, connectomeDB2020, iTALK; PMID 16049014]
21. BMP15 (Bone morphogenetic protein 15) acts on [this gene product] [CellTalkDB, DLRP, Ramilowski2015, UniProt, connectomeDB2020, iTALK; PMID 2419820]
22. BMP3 (Bone morphogenetic protein 3) acts on [this gene product] [CellTalkDB, DLRP, iTALK; PMID 26511181]
23. BMP8A (Bone morphogenetic protein 8A) activates [this gene product] [CellCall, CellTalkDB, Guide2Pharma, UniProt, connectomeDB2020; PMID 28465413]
24. GDF1 (Embryonic growth/differentiation factor 1) activates [this gene product] [Guide2Pharma, connectomeDB2020; PMID 28955827]
25. GDF11 (Growth/differentiation factor 11) acts on [this gene product] [CellTalkDB, UniProt; PMID 32196115]
26. GDF7 (Growth/differentiation factor 7) activates [this gene product] [CellCall, CellTalkDB, Fantom5, Guide2Pharma, HPMR, KEGG, Ramilowski2015, Wang, connectomeDB2020, iTALK; PMID 16049014]
27. SMURF2 (E3 ubiquitin-protein ligase SMURF2) inhibits [this gene product] [SIGNOR; PMID 22298955]
28. Signalling regulators without a cited paper, each activates [this gene product]: AMH, GDF10, GDF2, GDF3 [Guide2Pharma]; INHBB, SMAD2 [KEGG]
29. AR (Androgen receptor) regulates transcription of [this gene product] [HTRIdb; PMID 20610535]
30. hsa-miR-139 targets the mRNA of [this gene product] [miRTarBase; PMID 38851743]
31. Binding partners, no direction known: ACVR1 [HINT, Lit-BM-17; PMID 18436533, 33961781, 26186194]; [this gene product] [DIP, HINT, HPRD, Lit-BM-17, MPPI; PMID 10712517, 16672363, 18436533]; RGMB [BioGRID, KEGG, Wang; PMID 15671031]

Intercellular roles and location: adhesion, cell adhesion, cell surface, extracellular, intracellular, plasma membrane, plasma membrane transmembrane, receptor, transmembrane, transmembrane predicted
SignaLink pathways: TGF

Target: BMPR1A
Identifier: P36894
Protein name: Bone morphogenetic protein receptor type-1A